EC 2.7.7.48: RNA-directed RNA polymerase (BRENDA) (part 3 of 17)
Reaction: nucleoside triphosphate + RNAn = diphosphate + RNAn+1
Inhibitors (-) in Hepacivirus C: N-[3-[(5S)-1-(4-fluorobenzyl)-4-hydroxy-5-methyl-2-oxo-5-phenyl-1,2,5,6-tetrahydropyridin-3-yl]-1,1-dioxido-4H-1,2,4-benzothiadiazin-7-yl]methanesulfonamide [Ellis 2009]; N-[3-[(5S)-1-(4-fluorobenzyl)-4-hydroxy-5-methyl-5-(3-methylbutyl)-2-oxo-1,2,5,6-tetrahydropyridin-3-yl]-1,1-dioxido-4H-1,2,4-benzothiadiazin-7-yl]methanesulfonamide [Ellis 2009]; N-[3-[(5S)-5-ethyl-1-(4-fluorobenzyl)-4-hydroxy-5-methyl-2-oxo-1,2,5,6-tetrahydropyridin-3-yl]-1,1-dioxido-4H-1,2,4-benzothiadiazin-7-yl]methanesulfonamide [Ellis 2009]; N-[3-[(6R)-1-(4-fluorobenzyl)-4-hydroxy-2-oxo-6-phenyl-1,2,5,6-tetrahydropyridin-3-yl]-1,1-dioxido-4H-1,2,4-benzothiadiazin-7-yl]methanesulfonamide [Ellis 2009]; N-[3-[(6R)-1-(4-fluorobenzyl)-4-hydroxy-6-(1-methylethyl)-2-oxo-1,2,5,6-tetrahydropyridin-3-yl]-1,1-dioxido-4H-1,2,4-benzothiadiazin-7-yl]methanesulfonamide [Ellis 2009]; N-[3-[(6R)-1-(4-fluorobenzyl)-4-hydroxy-6-(3-methylbutyl)-2-oxo-1,2,5,6-tetrahydropyridin-3-yl]-1,1-dioxido-4H-1,2,4-benzothiadiazin-7-yl]methanesulfonamide [Ellis 2009]; N-[3-[(6R)-6-ethyl-1-(4-fluorobenzyl)-4-hydroxy-2-oxo-1,2,5,6-tetrahydropyridin-3-yl]-1,1-dioxido-4H-1,2,4-benzothiadiazin-7-yl]methanesulfonamide [Ellis 2009]; N-[3-[(6R)-6-tert-butyl-1-(4-fluorobenzyl)-4-hydroxy-2-oxo-1,2,5,6-tetrahydropyridin-3-yl]-1,1-dioxido-4H-1,2,4-benzothiadiazin-7-yl]methanesulfonamide [Ellis 2009]; N-[3-[(6S)-1-(4-fluorobenzyl)-4-hydroxy-6-(1-methylethyl)-2-oxo-1,2,5,6-tetrahydropyridin-3-yl]-1,1-dioxido-4H-1,2,4-benzothiadiazin-7-yl]methanesulfonamide [Ellis 2009]; N-[3-[(6S)-1-(4-fluorobenzyl)-6-(4-fluorophenyl)-4-hydroxy-2-oxo-1,2,5,6-tetrahydropyridin-3-yl]-1,1-dioxido-4H-1,2,4-benzothiadiazin-7-yl]methanesulfonamide [Ellis 2009]; N-[3-[(6S)-6-(1-ethylpropyl)-1-(4-fluorobenzyl)-4-hydroxy-2-oxo-1,2,5,6-tetrahydropyridin-3-yl]-1,1-dioxido-4H-1,2,4-benzothiadiazin-7-yl]methanesulfonamide [Ellis 2009]; N-[3-[(6S)-6-ethyl-1-(4-fluorobenzyl)-4-hydroxy-2-oxo-1,2,5,6-tetrahydropyridin-3-yl]-1,1-dioxido-4H-1,2,4-benzothiadiazin-7-yl]methanesulfonamide [Ellis 2009]; N-[3-[1-(4-fluorobenzyl)-4-hydroxy-2-oxo-1,2,5,6-tetrahydropyridin-3-yl]-1,1-dioxido-4H-1,2,4-benzothiadiazin-7-yl]methanesulfonamide [Ellis 2009]; N-[3-[1-(4-fluorobenzyl)-4-hydroxy-5,5-dimethyl-2-oxo-1,2,5,6-tetrahydropyridin-3-yl]-1,1-dioxido-4H-1,2,4-benzothiadiazin-7-yl]methanesulfonamide [Ellis 2009]; N-[3-[6-(4-fluorobenzyl)-9-hydroxy-7-oxo-6-azaspiro[4.5]dec-8-en-8-yl]-1,1-dioxido-4H-1,2,4-benzothiadiazin-7-yl]methanesulfonamide [Ellis 2009]
Inhibitors (-) in Hepacivirus C: N-[3-[7-(4-fluorobenzyl)-10-hydroxy-8-oxo-7-azaspiro[4.5]dec-9-en-9-yl]-1,1-dioxido-4H-1,2,4-benzothiadiazin-7-yl]methanesulfonamide [Ellis 2009]; cyclosporine A (inhibits HCV replication) [Liu 2009a]; reduction of NS5B activity by co-expression of an NS5B mRNA-cleaving DNAzyme in Hep-G2 cells [Kumar 2009]; 5BSL3.2N (the complementary strand of 5BSL3.2 inhibits the enzyme, the bulge structure is indispensable for enzyme binding) [Kanamori 2010]; HA1077 (i.e. fasudil, reduces the levels of intracellular viral RNA by 70% at 0.02 mM, the RdRp activity of HCV NS5B is not inhibited by the PRK2 inhibitor, but its activation by phosphorylation through PRK2) [Kim 2009]; PRK2 inhibitors can be antiviral drugs that act by suppressing HCV replication via inhibition of viral RNA polymerase phosphorylation [Kim 2009]; Y27632 (blocks HCV RdRp phosphorylation by suppressing PRK2 activation, reduces the levels of intracellular viral RNA by 92% at 0.02 mM, the RdRp activity of HCV NS5B is not inhibited by the PRK2 inhibitor, but its activation by phosphorylation through PRK2) [Kim 2009]; 4-chloro-2-(4-nitrophenyl)-3H-imidazo[4,5-g]quinoline (in addition, inhibitory to the recombinant bovine viral diarrhea virus enzyme. Compound shows no cytotoxicity for the various cell lines tested, exception made for HepG-2 cells) [Carta 2011]; 2,4-dioxo-4-phenylbutanoic acid (specific inhibitor) [Ryu 2010]; not inhibitory: rifamycin [Ryu 2010]; 2-([5-(2,4-dichlorophenyl)-1,3,4-thiadiazol-2-yl]imino)-1,3-thiazolidin-4-one [Cakir 2015]; 2-([5-(2,6-dichlorophenyl)-1,3,4-thiadiazol-2-yl]imino)-1,3-thiazolidin-4-one [Cakir 2015]; 2-([5-(2-chloro-6-fluorophenyl)-1,3,4-thiadiazol-2-yl]-imino)-1,3-thiazolidin-4-one [Cakir 2015]; 2-([5-(2-chlorophenyl)-1,3,4-thiadiazol-2-yl]imino)-1,3-thiazolidin-4-one [Cakir 2015]; 2-([5-(2-fluorophenyl)-1,3,4-thiadiazol-2-yl]imino)-1,3-thiazolidin-4-one [Cakir 2015]; 2-([5-(3-fluorophenyl)-1,3,4-thiadiazol-2-yl]imino)-1,3-thiazolidin-4-one [Cakir 2015]; 2-([5-(pyridin-3-yl)-1,3,4-thiadiazol-2-yl]imino)-1,3-thiazolidin-4-one [Cakir 2015]; 5-(2,6-dichlorobenzylidene)-2-[[5-(2,4-dichlorophenyl)-1,3,4-thiadiazol-2-yl]imino]-1,3-thiazolidin-4-one [Cakir 2015]; 5-(2,6-dichlorobenzylidene)-2-[[5-(2,6-dichlorophenyl)-1,3,4-thiadiazol-2-yl]imino]-1,3-thiazolidin-4-one [Cakir 2015]; 5-(2,6-dichlorobenzylidene)-2-[[5-(2-chloro-6-fluorophenyl)-1,3,4-thiadiazol-2-yl]imino]-1,3-thiazolidin-4-one [Cakir 2015]; 5-(2,6-dichlorobenzylidene)-2-[[5-(2-chlorophenyl)-1,3,4-thiadiazol-2-yl]imino]-1,3-thiazolidin-4-one [Cakir 2015]
Inhibitors (-) in Hepacivirus C: 5-(2,6-dichlorobenzylidene)-2-[[5-(2-fluorophenyl)-1,3,4-thiadiazol-2-yl]imino]-1,3-thiazolidin-4-one [Cakir 2015]; 5-(2,6-dichlorobenzylidene)-2-[[5-(3-fluorophenyl)-1,3,4-thiadiazol-2-yl]imino]-1,3-thiazolidin-4-one [Cakir 2015]; 5-(2,6-dichlorobenzylidene)-2-[[5-(pyridin-3-yl)-1,3,4-thiadiazol-2-yl]imino]-1,3-thiazolidin-4-one [Cakir 2015]; 5-(3-fluorobenzylidene)-2-[[5-(2,4-dichlorophenyl)-1,3,4-thiadiazol-2-yl]imino]-1,3-thiazolidin-4-one [Cakir 2015]; 5-(3-fluorobenzylidene)-2-[[5-(2,6-dichlorophenyl)-1,3,4-thiadiazol-2-yl]imino]-1,3-thiazolidin-4-one [Cakir 2015]; 5-(3-fluorobenzylidene)-2-[[5-(2-chloro-6-fluorophenyl)-1,3,4-thiadiazol-2-yl]imino]-1,3-thiazolidin-4-one [Cakir 2015]; 5-(3-fluorobenzylidene)-2-[[5-(2-chlorophenyl)-1,3,4-thiadiazol-2-yl]imino]-1,3-thiazolidin-4-one [Cakir 2015]; 5-(3-fluorobenzylidene)-2-[[5-(2-fluorophenyl)-1,3,4-thiadiazol-2-yl]imino]-1,3-thiazolidin-4-one [Cakir 2015]; 5-(3-fluorobenzylidene)-2-[[5-(3-fluorophenyl)-1,3,4-thiadiazol-2-yl]imino]-1,3-thiazolidin-4-one [Cakir 2015]; 5-(3-fluorobenzylidene)-2-[[5-(pyridin-3-yl)-1,3,4-thiadiazol-2-yl]imino]-1,3-thiazolidin-4-one [Cakir 2015]; synthesis and evaluation of 4-thiazolidinones as non-nucleoside inhibitors of hepatitis C virus NS5B RNA-dependent RNA polymerase, docking study and molecular modelling, overview [Cakir 2015]; filibuvir [Deredge 2016]; GS-9669 [Deredge 2016]; lomibuvir [Deredge 2016]; non-nucleoside analogue inhibitors are being developed as part of a multidrug regiment to treat hepatitis C viral infections. Particularly promising are inhibitors that bind to the surface of the thumb domain of the viral RNA-dependent RNA polymerase. Kinetic analysis shows that non-nucleoside inhibitors binding to thumb site-2 (NNI2) do not block initiation or elongation of RNA synthesis, rather, they block the transition from the initiation to elongation, which is thought to proceed with significant structural rearrangement of the enzyme-RNA complex. Mapping of the effect of three NNI2 inhibitors on the conformational dynamics of the enzyme using hydrogen/deuterium exchange kinetics, overview. NNI2 inhibitors act through long range allosteric effects, revealing important conformational changes underlying normal polymerase function. Losses in conformational dynamics upon binding of NNI2s is correlated with inhibitor potency [Deredge 2016]; 2'-fluoro-2'C-methylcytidine-5'-triphosphate (acts as a chain terminator after incorporated during RNA synthesis. It is readily incorporated into a growing primer by NS5B but is also efficiently excised) [Villalba 2020]
Inhibitors (-) in Hepacivirus C: 2'-fluoro-2'C-methyluridine-5'-triphosphate (acts as a chain terminator after incorporated during RNA synthesis. It is readily incorporated into a growing primer by NS5B but is also efficiently excised. Although 2'C-modified CTP analogs are more efficiently incorporated compared with the UTP analog, the UTP analog is a better inhibitor because of its resistance to ATP-dependent excision) [Villalba 2020]; 2'C-methylcytidine triphosphate (acts as a chain terminator after incorporated during RNA synthesis. It is readily incorporated into a growing primer by NS5B but is also efficiently excised) [Villalba 2020]; 4'-azido-cytidine triphosphate (acts as a chain terminator after incorporated during RNA synthesis. It is readily incorporated into a growing primer by NS5B but is also efficiently excised) [Villalba 2020]; sofosbuvir (the clinical effectiveness of sofosbuvir is largely a function of being intractable to nucleotide-mediated excision compared with similar nucleoside analogs) [Villalba 2020]; anthranilic acid [Mittal 2020]; benzimidazole [Mittal 2020]; cyclopropylindolobenzazepine inhibitors [Mittal 2020]; dihydropyranone inhibitor (binding of non-nucleoside inhibitors induces significant fluctuations at the atomic level which are critical for enzymatic activity, with minimalglobal structural alterations. Residue-wise mapping of interactions of non-nucleoside inhibitors at different sites exhibits some conserved interaction patterns of key amino acids and water molecules) [Mittal 2020]; indole [Mittal 2020]; indole diamide inhibitors [Mittal 2020]; indole-N-acetamide inhibitors [Mittal 2020]; indolo-benzoxazocine inhibitors [Mittal 2020]; Isoquinoline [Mittal 2020]; phenylalanine (binding of non-nucleoside inhibitors induces significant fluctuations at the atomic level which are critical for enzymatic activity, with minimalglobal structural alterations. Residue-wise mapping of interactions of non-nucleoside inhibitors at different sites exhibits some conserved interaction patterns of key amino acids and water molecules) [Mittal 2020]; tetracyclic indole inhibitors [Mittal 2020]; thiazolone inhibitors [Mittal 2020]; thiophene (binding of non-nucleoside inhibitors induces significant fluctuations at the atomic level which are critical for enzymatic activity, with minimalglobal structural alterations. Residue-wise mapping of interactions of non-nucleoside inhibitors at different sites exhibits some conserved interaction patterns of key amino acids and water molecules) [Mittal 2020]
Ki in Hepacivirus C: 0.23 mM for gliotoxin [Ferrari 1999]; 0.000059 mM for beta-D-2'-deoxy-2'-fluoro-2'-C-methylcytidine 5'-triphosphate (wild type enzyme, with 5 mM MgCl2, and 2 mM dithiothreitol in 50 mM HEPES buffer, pH 7.5) [Murakami 2008]; 0.00022 mM for beta-D-2'-deoxy-2'-fluoro-2'-C-methyluridine 5'-triphosphate (mutant enzyme S282T, with 5 mM MgCl2, and 2 mM dithiothreitol in 50 mM HEPES buffer, pH 7.5) [Murakami 2008]; 0.00031 mM for beta-D-2'-deoxy-2'-fluoro-2'-C-methylcytidine 5'-triphosphate (mutant enzyme S282T, with 5 mM MgCl2, and 2 mM dithiothreitol in 50 mM HEPES buffer, pH 7.5) [Murakami 2008]; 0.00042 mM for beta-D-2'-deoxy-2'-fluoro-2'-C-methyluridine 5'-triphosphate (wild type enzyme, with 5 mM MgCl2, and 2 mM dithiothreitol in 50 mM HEPES buffer, pH 7.5) [Murakami 2008]; 0.000016 mM for 2'-C-methylcytidine (clinical isolate GT-1a) [Ali 2008]; 0.000017 mM for 2'-C-methylcytidine (clinical isolate GT-1b) [Ali 2008]; 0.000034 mM for beta-D-2'-deoxy-2'-fluoro-2'-C-methylcytidine (clinical isolate GT-1a) [Ali 2008]; 0.00004 mM for beta-D-2'-deoxy-2'-fluoro-2'-C-methylcytidine (clinical isolate GT-1b) [Ali 2008]; 0.000044 mM for beta-D-2'-deoxy-2'-fluoro-2'-C-methylcytidine (mutant S282T) [Ali 2008]; 0.00058 mM for 2'-C-methylcytidine (mutant S282T) [Ali 2008]
IC50 in Hepacivirus C: 0.202 mM for gliotoxin (in presence of MnCl2 the IC50 value is 0.036 mM, in presence of Mn2+ the IC50 value is 0.202 mM) [Alaoui-Lsmaili 2000]; 0.003 mM for 3-oxo-3-[(2Z)-2-(3,4,5-trihydroxybenzylidene)hydrazino]propanoic acid [Kozlov 2006]; 0.005 mM for 5-((Z)-[(4-methylpiperazin-1-yl)imino]methyl)benzene-1,2,3-triol [Kozlov 2006]; 0.007 mM for 2-cyano-N'-[(1Z)-(3,4,5-trihydroxyphenyl)methylene]acetohydrazide [Kozlov 2006]; 0.01 mM for pyrogallol [Kozlov 2006]; 0.01 mM for 5-[(Z)-(morpholin-4-ylimino)methyl]benzene-1,2,3-triol [Kozlov 2006]; 0.012 mM for 3,4,5-trihydroxybenzaldehyde O-methyloxime [Kozlov 2006]; 0.09 mM for [(2Z)-2-(3,4,5-trihydroxybenzylidene)hydrazino]acetic acid [Kozlov 2006]; 0.5 mM for 5-[(Z)-(phenylimino)methyl]benzene-1,2,3-triol [Kozlov 2006]; 1 mM for 5'-formylpyrogallol [Kozlov 2006]; 0.00055 mM for 5,8-dichloro-3-propyl-1,2,3,4-tetrahydrocyclopenta[b]indole-3-carboxylic acid [Gopalsamy 2006]; 0.00057 mM for (5-cyano-8-methyl-1-propyl-1,3,4,9-tetrahydropyrano[3,4-b]indol-1-yl)acetic acid [Gopalsamy 2006]; 0.0012 mM for 3-allyl-5,8-dichloro-1,2,3,4-tetrahydrocyclopenta[b]indole-3-carboxylic acid [Gopalsamy 2006]; 0.0015 mM for 3-butyl-8-cyano-7-fluoro-5-methyl-1,2,3,4-tetrahydrocyclopenta[b]indole-3-carboxylic acid [Gopalsamy 2006]; 0.0018 mM for 8-cyano-7-fluoro-5-methyl-3-propyl-1,2,3,4-tetrahydrocyclopenta[b]indole-3-carboxylic acid [Gopalsamy 2006]; 0.0019 mM for 3-butyl-5,8-dichloro-1,2,3,4-tetrahydrocyclopenta[b]indole-3-carboxylic acid [Gopalsamy 2006]; 0.0021 mM for (5-cyano-8-methyl-1-propyl-2,3,4,9-tetrahydro-1H-carbazol-1-yl)acetic acid [Gopalsamy 2006, Koch 2007]; 0.0021 mM for (5-cyano-8-fluoro-1-propyl-2,3,4,9-tetrahydro-1H-carbazol-1-yl)acetic acid [Gopalsamy 2006]; 0.0023 mM for (5,8-dicyano-1-propyl-2,3,4,9-tetrahydro-1H-carbazol-1-yl)acetic acid [Gopalsamy 2006]; 0.0032 mM for 5,8-dichloro-1-propyl-2,3,4,9-tetrahydro-1H-carbazole-1-carboxylic acid [Gopalsamy 2006]; 0.0046 mM for 3-butyl-8-cyano-5-methyl-1,2,3,4-tetrahydrocyclopenta[b]indole-3-carboxylic acid [Gopalsamy 2006]; 0.0047 mM for 8-cyano-5-methyl-3-propyl-1,2,3,4-tetrahydrocyclopenta[b]indole-3-carboxylic acid [Gopalsamy 2006]; 0.0054 mM for 3-butyl-8-cyano-5-fluoro-1,2,3,4-tetrahydrocyclopenta[b]indole-3-carboxylic acid [Gopalsamy 2006]; 0.0058 mM for 8-chloro-1-propyl-5-(trifluoromethyl)-2,3,4,9-tetrahydro-1H-carbazole-1-carboxylic acid [Gopalsamy 2006]; 0.0063 mM for 3-allyl-8-cyano-7-fluoro-5-methyl-1,2,3,4-tetrahydrocyclopenta[b]indole-3-carboxylic acid [Gopalsamy 2006]
IC50 in Hepacivirus C: 0.0081 mM for 8-cyano-5-fluoro-3-propyl-1,2,3,4-tetrahydrocyclopenta[b]indole-3-carboxylic acid [Gopalsamy 2006]; 0.01 mM for 5-cyano-8-fluoro-1-propyl-2,3,4,9-tetrahydro-1H-carbazole-1-carboxylic acid [Gopalsamy 2006]; 0.011 mM for 3-allyl-8-cyano-5-methyl-1,2,3,4-tetrahydrocyclopenta[b]indole-3-carboxylic acid [Gopalsamy 2006]; 0.0145 mM for 3-allyl-8-cyano-5-fluoro-1,2,3,4-tetrahydrocyclopenta[b]indole-3-carboxylic acid [Gopalsamy 2006]; 0.015 mM for 5-cyano-8-methyl-1-propyl-2,3,4,9-tetrahydro-1H-carbazole-1-carboxylic acid [Gopalsamy 2006]; 0.03 mM for (5,7-difluoro-1-propyl-2,3,4,9-tetrahydro-1H-carbazol-1-yl)acetic acid [Gopalsamy 2006]; 0.0006 mM for N-[(3-cyclohexyl-2-phenylquinoxalin-6-yl)carbonyl]-5-hydroxy-L-tryptophan [Rong 2007]; 0.00069 mM for (2E)-3-[4-([[1-([[2,3-bis(4-fluorophenyl)quinoxalin-6-yl]carbonyl]amino)cyclobutyl]carbonyl]amino)phenyl]prop-2-enoic acid [Rong 2007]; 0.0012 mM for (2E)-3-[4-([[1-([[2,3-bis(4-fluorophenyl)quinoxalin-6-yl]carbonyl]amino)cyclopentyl]carbonyl]amino)phenyl]prop-2-enoic acid [Rong 2007]; 0.0013 mM for N-[[2,3-bis(4-fluorophenyl)quinoxalin-6-yl]carbonyl]-5-hydroxy-L-tryptophan [Rong 2007]; 0.0013 mM for (2E)-3-(4-[[(2-cyclohexyl-3-phenylquinoxalin-6-yl)carbonyl]amino]phenyl)prop-2-enoic acid [Rong 2007]; 0.0013 mM for (2E)-3-[4-([[1-([[3-cyclohexyl-2-(4-fluorophenyl)quinoxalin-6-yl]carbonyl]amino)cyclobutyl]carbonyl]amino)phenyl]prop-2-enoic acid [Rong 2007]; 0.0013 mM for (2Z)-3-[4-([[1-([[3-cyclohexyl-2-(4-fluorophenyl)quinoxalin-6-yl]carbonyl]amino)cyclobutyl]carbonyl]amino)phenyl]prop-2-enoic acid [Rong 2007]; 0.0013 mM for N-[[2,3-bis(4-fluorophenyl)quinoxalin-6-yl]carbonyl]-6-hydroxy-L-tryptophan [Rong 2007]; 0.0016 mM for N-[[3-cyclohexyl-2-(4-fluorophenyl)quinoxalin-6-yl]carbonyl]-L-tryptophan [Rong 2007]; 0.0016 mM for 5-(4-[[(3-cyclohexyl-2-phenylquinoxalin-6-yl)carbonyl]amino]phenyl)furan-2-carboxylic acid [Rong 2007]; 0.0017 mM for N-[[2,3-bis(4-fluorophenyl)quinoxalin-6-yl]carbonyl]-5-(carboxymethoxy)-L-tryptophan [Rong 2007]; 0.0017 mM for N-[[2,3-bis(4-fluorophenyl)quinoxalin-6-yl]carbonyl]-6-(carboxymethoxy)-L-tryptophan [Rong 2007]; 0.0018 mM for N-[(3-cyclohexyl-2-phenylquinoxalin-6-yl)carbonyl]-L-tryptophan [Rong 2007]; 0.0018 mM for 5-(4-[[(2-cyclohexyl-3-phenylquinoxalin-6-yl)carbonyl]amino]phenyl)furan-2-carboxylic acid [Rong 2007]; 0.0019 mM for N-[[2,3-bis(4-fluorophenyl)quinoxalin-6-yl]carbonyl]-L-tryptophan [Rong 2007]; 0.0022 mM for N-[[2,3-bis(4-fluorophenyl)quinoxalin-6-yl]carbonyl]-5-[[(2E)-3-carboxyprop-2-en-1-yl]oxy]-L-tryptophan [Rong 2007]
IC50 in Hepacivirus C: 0.0022 mM for N-[[2,3-bis(4-fluorophenyl)quinoxalin-6-yl]carbonyl]-6-[[(2E)-3-carboxyprop-2-en-1-yl]oxy]-L-tryptophan [Rong 2007]; 0.0032 mM for 5-(2-amino-2-oxoethoxy)-N-[[2,3-bis(4-fluorophenyl)quinoxalin-6-yl]carbonyl]-L-tryptophan [Rong 2007]; 0.0032 mM for 6-(2-amino-2-oxoethoxy)-N-[[2,3-bis(4-fluorophenyl)quinoxalin-6-yl]carbonyl]-L-tryptophan [Rong 2007]; 0.0034 mM for N-[[2-cyclohexyl-3-(4-fluorophenyl)quinoxalin-6-yl]carbonyl]-L-tryptophan [Rong 2007]; 0.0037 mM for N-[(2-cyclohexyl-3-phenylquinoxalin-6-yl)carbonyl]-L-tryptophan [Rong 2007]; 0.0041 mM for N-[[2-cyclohexyl-3-(4-fluorophenyl)quinoxalin-6-yl]carbonyl]-5-hydroxy-L-tryptophan [Rong 2007]; 0.0041 mM for (2E)-3-[4-([[2-cyclohexyl-3-(4-fluorophenyl)quinoxalin-6-yl]carbonyl]amino)phenyl]prop-2-enoic acid [Rong 2007]; 0.0046 mM for N-[[3-cyclohexyl-2-(4-fluorophenyl)quinoxalin-6-yl]carbonyl]-5-hydroxy-L-tryptophan [Rong 2007]; 0.0046 mM for (2E)-3-[4-([[3-cyclohexyl-2-(4-fluorophenyl)quinoxalin-6-yl]carbonyl]amino)phenyl]prop-2-enoic acid [Rong 2007]; 0.005 mM for N-[(2-cyclohexyl-3-phenylquinoxalin-6-yl)carbonyl]-5-hydroxy-L-tryptophan [Rong 2007]; 0.0051 mM for (2E)-3-[4-([[1-([[2-cyclohexyl-3-(4-fluorophenyl)quinoxalin-6-yl]carbonyl]amino)cyclobutyl]carbonyl]amino)phenyl]prop-2-enoic acid [Rong 2007]; 0.0051 mM for (2Z)-3-[4-([[1-([[2-cyclohexyl-3-(4-fluorophenyl)quinoxalin-6-yl]carbonyl]amino)cyclobutyl]carbonyl]amino)phenyl]prop-2-enoic acid [Rong 2007]; 0.0055 mM for methyl N-[[2,3-bis(4-fluorophenyl)quinoxalin-6-yl]carbonyl]-5-hydroxy-L-tryptophanate [Rong 2007]; 0.0055 mM for 2,3-bis(4-fluorophenyl)quinoxaline-6-carboxylic acid [Rong 2007]; 0.0055 mM for methyl N-[[2,3-bis(4-fluorophenyl)quinoxalin-6-yl]carbonyl]-6-hydroxy-L-tryptophanate [Rong 2007]; 0.0061 mM for N-[[2,3-bis(4-methylphenyl)quinoxalin-6-yl]carbonyl]-5-hydroxy-L-tryptophan [Rong 2007]; 0.0061 mM for N-[[2,3-bis(4-methylphenyl)quinoxalin-6-yl]carbonyl]-6-hydroxy-L-tryptophan [Rong 2007]; 0.0069 mM for (2E)-3-[4-([[1-([[2,3-bis(4-fluorophenyl)quinoxalin-6-yl]carbonyl]amino)cyclobutyl]carbonyl]amino)phenyl]prop-2-enoic acid [Rong 2007]; 0.0086 mM for methyl 5-(2-amino-2-oxoethoxy)-N-[[2,3-bis(4-fluorophenyl)quinoxalin-6-yl]carbonyl]-L-tryptophanate [Rong 2007]; 0.0086 mM for methyl 6-(2-amino-2-oxoethoxy)-N-[[2,3-bis(4-fluorophenyl)quinoxalin-6-yl]carbonyl]-L-tryptophanate [Rong 2007]; 0.01 mM for N-[(2,3-diphenylquinoxalin-6-yl)carbonyl]-5-hydroxy-L-tryptophan [Rong 2007]; 0.011 mM for N-[(2,3-diphenylquinoxalin-6-yl)carbonyl]-6-hydroxy-L-tryptophan [Rong 2007]
IC50 in Hepacivirus C: 0.015 mM for N-[(2,3-diphenylquinoxalin-6-yl)carbonyl]-L-tryptophan [Rong 2007]; 0.015 mM for 5-hydroxy-N-[[3-(3-methoxyphenyl)-2-(4-methoxyphenyl)quinoxalin-6-yl]carbonyl]-L-tryptophan [Rong 2007]; 0.015 mM for N-[[2,3-bis(3-methoxyphenyl)quinoxalin-6-yl]carbonyl]-6-hydroxy-L-tryptophan [Rong 2007]; 0.016 mM for N-[(2,3-difuran-2-ylquinoxalin-6-yl)carbonyl]-5-hydroxy-L-tryptophan [Rong 2007]; 0.016 mM for N-[(2,3-ditetrahydrofuran-2-ylquinoxalin-6-yl)carbonyl]-6-hydroxy-L-tryptophan [Rong 2007]; 0.017 mM for (2E)-3-[4-([[2,3-bis(4-fluorophenyl)quinoxalin-6-yl]carbonyl]amino)phenyl]prop-2-enoic acid [Rong 2007]; 0.017 mM for 2,3-di-2-furylquinoxaline-6-carboxylic acid [Rong 2007]; 0.026 mM for methyl N-[(2,3-difuran-2-ylquinoxalin-6-yl)carbonyl]-5-hydroxy-L-tryptophanate [Rong 2007]; 0.026 mM for methyl N-[(2,3-ditetrahydrofuran-2-ylquinoxalin-6-yl)carbonyl]-6-hydroxy-L-tryptophanate [Rong 2007]; 0.033 mM for N-[(2,3-difuran-2-ylquinoxalin-6-yl)carbonyl]-L-tryptophan [Rong 2007]; 0.033 mM for N-[(2,3-ditetrahydrofuran-2-ylquinoxalin-6-yl)carbonyl]-L-tryptophan [Rong 2007]; 0.037 mM for ethyl (2E)-3-[4-([[1-([[2,3-bis(4-fluorophenyl)quinoxalin-6-yl]carbonyl]amino)cyclobutyl]carbonyl]amino)phenyl]prop-2-enoate [Rong 2007]; 0.04 mM for 2,3-bis(4-methylphenyl)quinoxaline-6-carboxylic acid [Rong 2007]; 0.049 mM for methyl N-[[2,3-bis(4-methylphenyl)quinoxalin-6-yl]carbonyl]-5-hydroxy-L-tryptophanate [Rong 2007]; 0.049 mM for methyl N-[[2,3-bis(4-methylphenyl)quinoxalin-6-yl]carbonyl]-6-hydroxy-L-tryptophanate [Rong 2007]; 0.053 mM for methyl N-[[2,3-bis(4-fluorophenyl)quinoxalin-6-yl]carbonyl]-5-[[(2E)-4-methoxy-4-oxobut-2-en-1-yl]oxy]-L-tryptophanate [Rong 2007]; 0.053 mM for methyl N-[[2,3-bis(4-fluorophenyl)quinoxalin-6-yl]carbonyl]-6-[[(2E)-4-methoxy-4-oxobut-2-en-1-yl]oxy]-L-tryptophanate [Rong 2007]; 0.072 mM for methyl N-[(2,3-diphenylquinoxalin-6-yl)carbonyl]-5-hydroxy-L-tryptophanate [Rong 2007]; 0.072 mM for methyl N-[(2,3-diphenylquinoxalin-6-yl)carbonyl]-6-hydroxy-L-tryptophanate [Rong 2007]; 0.079 mM for 2,3-diphenylquinoxaline-6-carboxylic acid [Rong 2007]; 0.1 mM for methyl N-[[2,3-bis(4-fluorophenyl)quinoxalin-6-yl]carbonyl]-5-(2-methoxy-2-oxoethoxy)-L-tryptophanate [Rong 2007]; 0.1 mM for methyl N-[[2,3-bis(4-fluorophenyl)quinoxalin-6-yl]carbonyl]-6-(2-methoxy-2-oxoethoxy)-L-tryptophanate [Rong 2007]; 0.1 mM for ethyl (2E)-3-[4-([[1-([[2,3-bis(4-fluorophenyl)quinoxalin-6-yl]carbonyl]amino)cyclopentyl]carbonyl]amino)phenyl]prop-2-enoate (IC50 above 0.1 mM) [Rong 2007]
IC50 in Hepacivirus C: 0.1 mM for ethyl (2E)-3-[4-([[2,3-bis(4-fluorophenyl)quinoxalin-6-yl]carbonyl]amino)phenyl]prop-2-enoate (IC50 above 0.1 mM) [Rong 2007]; 0.1 mM for methyl N-[(2,3-diphenylquinoxalin-6-yl)carbonyl]-L-tryptophanate (IC50 above 0.1 mM) [Rong 2007]; 0.1 mM for methyl N-[(2,3-dipyridin-2-ylquinoxalin-6-yl)carbonyl]-L-tryptophanate (IC50 above 0.1 mM) [Rong 2007]; 0.1 mM for methyl N-[(2,3-ditetrahydrofuran-2-ylquinoxalin-6-yl)carbonyl]-L-tryptophanate (IC50 above 0.1 mM) [Rong 2007]; 0.1 mM for methyl N-[[2,3-bis(3-methoxyphenyl)quinoxalin-6-yl]carbonyl]-6-hydroxy-L-tryptophanate (IC50 above 0.1 mM) [Rong 2007]; 0.1 mM for methyl N-[[2,3-bis(3-methoxyphenyl)quinoxalin-6-yl]carbonyl]-L-tryptophanate (IC50 above 0.1 mM) [Rong 2007]; 0.1 mM for methyl N-[[2,3-bis(4-fluorophenyl)quinoxalin-6-yl]carbonyl]-L-tryptophanate (IC50 above 0.1 mM) [Rong 2007]; 0.1 mM for methyl N-[[2,3-bis(4-methylphenyl)quinoxalin-6-yl]carbonyl]-L-tryptophanate (IC50 above 0.1 mM) [Rong 2007]; 0.1 mM for N-[(2,3-dipyridin-2-ylquinoxalin-6-yl)carbonyl]-L-tryptophan (IC50 above 0.1 mM) [Rong 2007]; 0.1 mM for N-[[2,3-bis(3-methoxyphenyl)quinoxalin-6-yl]carbonyl]-L-tryptophan (IC50 above 0.1 mM) [Rong 2007]; 0.0000003 mM for A-837093 (polymerase from 1 b genotype) [Koch 2007]; 0.0000007 mM for A-837093 (polymerase from 1 b genotype) [Koch 2007]; 0.000002 mM for [(1S)-5-cyano-8-methyl-1-(1-methylpropyl)-7-[2-(1H-pyrazol-1-yl)ethoxy]-1,3,4,9-tetrahydropyrano[3,4-b]indol-1-yl]acetic acid [Koch 2007]; 0.000002 mM for N-[3-[4-hydroxy-1-(3-methylbutyl)-2-oxo-1,2-dihydro-1,8-naphthyridin-3-yl]-1,1-dioxido-4H-1,2,4-benzothiadiazin-7-yl]methanesulfonamide (polymerase from 1 a genotype) [Koch 2007]; 0.000004 mM for N-[3-[1-(cyclobutylamino)-4-hydroxy-2-oxo-1,2-dihydroquinolin-3-yl]-1,1-dioxido-4H-1,2,4-benzothiadiazin-7-yl]sulfamide (polymerase from 1 b genotype) [Koch 2007]; 0.000005 mM for N-[3-[1-(cyclobutylamino)-4-hydroxy-2-oxo-1,2-dihydroquinolin-3-yl]-1,1-dioxido-4H-1,2,4-benzothiadiazin-7-yl]sulfamide (polymerase from 1 a genotype) [Koch 2007]; 0.000006 mM for 2-[4-(benzyloxy)phenyl]-3-cyclohexyl-1-[2-(dimethylamino)-2-oxoethyl]-1H-indole-6-carboxylic acid [Koch 2007]; 0.000006 mM for N-[3-[4-hydroxy-1-(3-methylbutyl)-2-oxo-1,2-dihydro-1,8-naphthyridin-3-yl]-1,1-dioxido-4H-1,2,4-benzothiadiazin-7-yl]methanesulfonamide (polymerase from 1 b genotype) [Koch 2007]; 0.000009 mM for 2-(4-chlorophenyl)-3-cyclohexyl-1-[2-[4-(diethylamino)piperidin-1-yl]-2-oxoethyl]-1H-indole-6-carboxylic acid [Koch 2007]
IC50 in Hepacivirus C: 0.000009 mM for 13-cyclohexyl-5-(2-piperidin-1-ylethyl)-6,7-dihydro-5H-indolo[1,2-d][1,4]benzodiazepine-10-carboxylic acid [Koch 2007]; 0.00001 mM for 1-(2-cyclopropylethyl)-3-(1,1-dioxido-4H-1,2,4-benzothiadiazin-3-yl)-6-fluoro-4-hydroxyquinolin-2(1H)-one [Koch 2007]; 0.000014 mM for 2-[4-([4'-chloro-4-[(4-hydroxypiperidin-1-yl)carbonyl]biphenyl-2-yl]methoxy)-2-fluorophenyl]-1-cyclohexyl-1H-benzimidazole-5-carboxylic acid [Koch 2007]; 0.000015 mM for 3-cyclohexyl-2-furan-3-yl-1-[2-oxo-2-(4-pyrrolidin-1-ylpiperidin-1-yl)ethyl]-1H-indole-6-carboxylic acid [Koch 2007]; 0.000016 mM for 3-cyclohexyl-2-(3-furyl)-1-methyl-1H-indole-6-carboxylic acid [Koch 2007]; 0.000016 mM for 2-([3-[4-hydroxy-1-(3-methylbutyl)-2-oxo-1,2-dihydro-1,8-naphthyridin-3-yl]-1,1-dioxido-4H-1,2,4-benzothiadiazin-7-yl]oxy)acetamide (polymerase from 1 b genotype) [Koch 2007]; 0.000017 mM for 2-(4-[[4'-chloro-4-(2-oxopyrrolidin-1-yl)biphenyl-2-yl]methoxy]-2-fluorophenyl)-1-cyclohexyl-1H-benzimidazole-5-carboxylic acid [Koch 2007]; 0.000017 mM for 3-(benzyloxy)-13-cyclohexyl-6,7-dihydroindolo[1,2-d][1,4]benzoxazepine-10-carboxylic acid [Koch 2007]; 0.000018 mM for 2-([3-[1-(2-cyclopropylethyl)-6-fluoro-4-hydroxy-2-oxo-1,2-dihydroquinolin-3-yl]-1,1-dioxido-4H-1,2,4-benzothiadiazin-7-yl]oxy)acetamide [Koch 2007]; 0.000018 mM for 3-cyclohexyl-1-[2-(dimethylamino)-2-oxoethyl]-2-(4-methoxyphenyl)-1H-indole-6-carboxylic acid [Koch 2007]; 0.000018 mM for 3-cyclohexyl-1-(2-[methyl[(1-methylpiperidin-3-yl)methyl]amino]-2-oxoethyl)-2-phenyl-1H-indole-6-carboxylic acid [Koch 2007]; 0.000019 mM for (4S,5R)-1-[(4-tert-butyl-3-methoxyphenyl)carbonyl]-4-methoxy-2-(2-methylpropyl)-5-(1,3-thiazol-2-yl)-L-proline [Koch 2007]; 0.000021 mM for 13-cyclohexyl-6,7-dihydro-5H-indolo[1,2-d][1,4]benzodiazepine-10-carboxylic acid (dihedral angle between the C2-aryl group and the indole ring is 46°) [Koch 2007]; 0.000026 mM for 13-cyclohexyl-6,7-dihydroindolo[1,2-d][1,4]benzoxazepine-10-carboxylic acid (dihedral angle between the C2-aryl group and the indole ring is 43°) [Koch 2007]; 0.000027 mM for 5-(carboxymethoxy)-N-[(1-cyclohexyl-2-furan-3-yl-1H-benzimidazol-5-yl)carbonyl]-L-tryptophan [Koch 2007]; 0.00003 mM for 5,6-dihydroxy-2-[4-(([(1-naphthylsulfonyl)amino]carbonyl)amino)-3-thienyl]pyrimidine-4-carboxylic acid [Koch 2007]; 0.00003 mM for 3-cyclohexyl-2-(3-furyl)-1H-indole-6-carboxylic acid [Koch 2007]; 0.00003 mM for 3-cyclohexyl-1-(2-oxo-2-piperidin-1-ylethyl)-2-phenyl-1H-indole-6-carboxylic acid [Koch 2007]
IC50 in Hepacivirus C: 0.000032 mM for 3-(1,1-dioxido-4H-1,2,4-benzothiadiazin-3-yl)-4-hydroxy-1-(3-methylbutyl)quinolin-2(1H)-one [Koch 2007]; 0.000034 mM for N2-[3-[4-hydroxy-1-(3-methylbutyl)-2-oxo-1,2-dihydro-1,8-naphthyridin-3-yl]-1,1-dioxido-4H-1,2,4-benzothiadiazin-7-yl]glycinamide (polymerase from 1 b genotype) [Koch 2007]; 0.000038 mM for 6-[2-(3-chloro-4-methoxyphenyl)ethyl]-6-cyclopentyl-4-hydroxy-3-[(4-methyl-4H-1,2,4-triazol-3-yl)sulfanyl]-5,6-dihydro-2H-pyran-2-one [Koch 2007]; 0.000038 mM for 13-cyclohexyl-6,7-dihydroindolo[1,2-d][1,4]benzothiazepine-10-carboxylic acid (dihedral angle between the C2-aryl group and the indole ring is 56°) [Koch 2007]; 0.000046 mM for 3-cyclohexyl-2-phenyl-1H-indole-6-carboxylic acid [Koch 2007]; 0.000046 mM for N-[(13-cyclohexyl-6,7-dihydroindolo[1,2-d][1,4]benzoxazepin-10-yl)carbonyl]-2-methylalanine [Koch 2007]; 0.000046 mM for 2-([3-[4-hydroxy-1-(3-methylbutyl)-2-oxo-1,2-dihydro-1,8-naphthyridin-3-yl]-1,1-dioxido-4H-1,2,4-benzothiadiazin-7-yl]oxy)acetamide (polymerase from 1 a genotype) [Koch 2007]; 0.000047 mM for 14-cyclohexyl-7,8-dihydro-6H-indolo[1,2-e][1,5]benzoxazocine-11-carboxylic acid (dihedral angle between the C2-aryl group and the indole ring is 61°) [Koch 2007]; 0.000055 mM for (2E)-3-(4-[[(1-[[(1-cyclohexyl-2-furan-3-yl-1H-benzimidazol-5-yl)carbonyl]amino]cyclobutyl)carbonyl]amino]phenyl)prop-2-enoic acid [Koch 2007]; 0.000055 mM for (5-cyano-6-fluoro-8-methyl-1-propyl-3,4-dihydro-1H-[1]benzothieno[2,3-c]pyran-1-yl)acetic acid [Koch 2007]; 0.00006 mM for 3-cyclohexyl-1-[2-(dimethylamino)-2-oxoethyl]-2-phenyl-1H-indole-6-carboxylic acid [Koch 2007]; 0.00006 mM for 6-cyclohexyl-4-[2-(dimethylamino)-2-oxoethyl]-5-phenyl-4H-thieno[3,2-b]pyrrole-2-carboxylic acid [Koch 2007]; 0.00007 mM for 6-cyclohexyl-5-phenyl-4H-thieno[3,2-b]pyrrole-2-carboxylic acid [Koch 2007]; 0.000077 mM for 13-cyclohexyl-6,7-dihydro-5H-indolo[2,1-a][2]benzazepine-10-carboxylic acid (dihedral angle between the C2-aryl group and the indole ring is 53°) [Koch 2007]; 0.00008 mM for (2S)-1-[(3,4,5-trichloro-2-hydroxyphenyl)sulfonyl]pyrrolidine-2-carboxylic acid [Koch 2007]; 0.0001 mM for 2-amino-7-(2-C-methyl-beta-D-ribofuranosyl)-3,7-dihydro-4H-pyrrolo[2,3-d]pyrimidin-4-one [Koch 2007]; 0.0001 mM for (2Z)-2-(benzoylamino)-3-[4-(2-bromophenoxy)phenyl]acrylic acid [Koch 2007]; 0.0001 mM for 3-cyclohexyl-2-furan-3-yl-N-[(1S)-2-(5-hydroxy-1H-indol-3-yl)-1-(1,3-thiazol-4-yl)ethyl]-1-methyl-1H-indole-6-carboxamide [Koch 2007]; 0.00011 mM for 1-(cyclobutylamino)-3-(1,1-dioxido-4H-1,2,4-benzothiadiazin-3-yl)-4-hydroxyquinolin-2(1H)-one (polymerase from 1 b genotype) [Koch 2007]
IC50 in Hepacivirus C: 0.00012 mM for 7-(2-C-methyl-beta-D-ribofuranosyl)-7H-pyrrolo[2,3-d]pyrimidin-4-amine [Koch 2007]; 0.00012 mM for 2-(4-benzylphenyl)-3-cyclohexyl-1-methyl-1H-indole-6-carboxylic acid [Koch 2007]; 0.00013 mM for 2'-C-methylguanosine [Koch 2007]; 0.00014 mM for 12-cyclohexylindolo[1,2-c][1,3]benzoxazine-9-carboxylic acid (dihedral angle between the C2-aryl group and the indole ring is 24°) [Koch 2007]; 0.00015 mM for 3-cyclohexyl-2-phenyl-1H-pyrrolo[2,3-b]pyridine-6-carboxylic acid [Koch 2007]; 0.00019 mM for (2S,4S,5R)-2-(2-methylpropyl)-5-thiophen-2-yl-1-[[4-(trifluoromethyl)phenyl]carbonyl]pyrrolidine-2,4-dicarboxylic acid [Koch 2007]; 0.0002 mM for N-[(5Z)-5-((5-[2-chloro-5-(trifluoromethyl)phenyl]-2-furyl)methylene)-4-oxo-2-thioxo-1,3-thiazolidin-3-yl]benzenesulfonamide [Koch 2007]; 0.0002 mM for 5-[(3,5-dichlorophenyl)amino]-3-hydroxyisothiazole-4-carbonitrile [Koch 2007]; 0.00027 mM for 5-(4-cyanophenyl)-3-([(2-methylphenyl)sulfonyl]amino)thiophene-2-carboxylic acid [Koch 2007]; 0.00028 mM for N-[(5Z)-5-(3,4-dichlorobenzylidene)-4-oxo-2-thioxo-1,3-thiazolidin-3-yl]benzenesulfonamide [Koch 2007]; 0.00028 mM for 1-(cyclobutylamino)-3-(1,1-dioxido-4H-1,2,4-benzothiadiazin-3-yl)-4-hydroxyquinolin-2(1H)-one (polymerase from 1 a genotype) [Koch 2007]; 0.0003 mM for 1-cyclohexyl-2-furan-3-yl-N-[(1S)-2-(5-hydroxy-1H-indol-3-yl)-1-(1,3-thiazol-4-yl)ethyl]-1H-benzimidazole-5-carboxamide [Koch 2007]; 0.00032 mM for 3-cyclohexyl-1-[2-(dimethylamino)-2-oxoethyl]-2-phenyl-1H-pyrrolo[2,3-b]pyridine-6-carboxylic acid [Koch 2007]; 0.00033 mM for [(1R)-5-cyano-8-methyl-1-propyl-1,3,4,9-tetrahydropyrano[3,4-b]indol-1-yl]acetic acid [Koch 2007]; 0.0004 mM for 1-cyclohexyl-2-phenyl-1H-indole-5-carboxylic acid [Koch 2007]; 0.00044 mM for N-[(5Z)-5-(4-bromobenzylidene)-4-oxo-2-thioxo-1,3-thiazolidin-3-yl]benzenesulfonamide [Koch 2007]; 0.00047 mM for N2-[3-[4-hydroxy-1-(3-methylbutyl)-2-oxo-1,2-dihydro-1,8-naphthyridin-3-yl]-1,1-dioxido-4H-1,2,4-benzothiadiazin-7-yl]glycinamide (polymerase from 1 a genotype) [Koch 2007]; 0.00064 mM for 1-cyclohexyl-2-(4-[[4-(dimethylcarbamoyl)phenyl](phenyl)methoxy]-2-fluorophenyl)-1H-benzimidazole-5-carboxylic acid [Koch 2007]; 0.0007 mM for (2S)-2-[(2,4-dichlorobenzoyl)(3-nitrobenzyl)amino]-3-phenylpropanoic acid [Koch 2007]; 0.00076 mM for 5,6-dihydroxy-2-(1,3-thiazol-5-yl)pyrimidine-4-carboxylic acid [Koch 2007]; 0.00077 mM for (2S)-1-[(3,5-dichloro-2-hydroxyphenyl)sulfonyl]pyrrolidine-2-carboxylic acid [Koch 2007]

References:
[Ferrari 1999] Ferrari, E.; Wright-Minogue, J.; Fang, J.W.; Baroudy, B.M.; Lau, J.Y.; Hong, Z. Characterization of soluble Hepatitis C virus RNA-dependent RNA polymerase expressed in Escherichia coli (1999), J. Virol., 73, 1649-1654.
[Alaoui-Lsmaili 2000] Alaoui-Lsmaili, M.H.; Hamel, M.; L'Heureux, L.; Nicolas, O.; Bilimoria, D.; Labonte, P.; Mounir, S.; Rando, R.F. The Hepatitis C virus NS5B RNA-dependent RNA polymerase activity and susceptibility to inhibitors is modulated by metal cations (2000), J. Hum. Virol., 3, 306-316.
[Kozlov 2006] Kozlov, M.V.; Polyakov, K.M.; Ivanov, A.V.; Filippova, S.E.; Kuzyakin, A.O.; Tunitskaya, V.L.; Kochetkov, S.N. Hepatitis C virus RNA-dependent RNA polymerase: study on the inhibition mechanism by pyrogallol derivatives (2006), Biokhimiia, 71, 1021-1026.
[Gopalsamy 2006] Gopalsamy, A.; Shi, M.; Ciszewski, G.; Park, K.; Ellingboe, J.W.; Orlowski, M.; Feld, B.; Howe, A.Y. Design and synthesis of 2,3,4,9-tetrahydro-1H-carbazole and 1,2,3,4-tetrahydro-cyclopenta[b]indole derivatives as non-nucleoside inhibitors of hepatitis C virus NS5B RNA-dependent RNA polymerase (2006), Bioorg. Med. Chem. Lett., 16, 2532-2534.
[Rong 2007] Rong, F.; Chow, S.; Yan, S.; Larson, G.; Hong, Z.; Wu, J. Structure-activity relationship (SAR) studies of quinoxalines as novel HCV NS5B RNA-dependent RNA polymerase inhibitors (2007), Bioorg. Med. Chem. Lett., 17, 1663-1666.
[Koch 2007] Koch, U.; Narjes, F. Recent progress in the development of inhibitors of the hepatitis C virus RNA-dependent RNA polymerase (2007), Curr. Top. Med. Chem., 7, 1302-1329.
[Murakami 2008] Murakami, E.; Niu, C.; Bao, H.; Micolochick Steuer, H.M.; Whitaker, T.; Nachman, T.; Sofia, M.A.; Wang, P.; Otto, M.J.; Furman, P.A. The mechanism of action of beta-D-2-deoxy-2-fluoro-2-C-methylcytidine involves a second metabolic pathway leading to beta-D-2-deoxy-2-fluoro-2-C-methyluridine 5-triphosphate, a potent inhibitor of the hepatitis C virus RNA-dependent RNA polymerase (2008), Antimicrob. Agents Chemother., 52, 458-464.
[Ali 2008] Ali, S.; Leveque, V.; Le Pogam, S.; Ma, H.; Philipp, F.; Inocencio, N.; Smith, M.; Alker, A.; Kang, H.; Najera, I.; Klumpp, K.; Symons, J.; Cammack, N.; Jiang, W.R. Selected replicon variants with low-level in vitro resistance to the hepatitis C virus NS5B polymerase inhibitor PSI-6130 lack cross-resistance with R1479 (2008), Antimicrob. Agents Chemother., 52, 4356-4369.
[Ellis 2009] Ellis, D.A.; Blazel, J.K.; Tran, C.V.; Ruebsam, F.; Murphy, D.E.; Li, L.S.; Zhao, J.; Zhou, Y.; McGuire, H.M.; Xiang, A.X.; Webber, S.E.; Zhao, Q.; Han, Q.; Kissinger, C.R.; Lardy, M.; Gobbi, A.; Showalter, R.E.; Shah, A.M.; Tsan, M.; Patel, R.A.; LeBrun, L.A.; Kamran, R.; Bartkowski, D.M.; Nolan, T.G.; Norris, D.A.; S, S.e. 5,5- and 6,6-dialkyl-5,6-dihydro-1H-pyridin-2-ones as potent inhibitors of HCV NS5B polymerase (2009), Bioorg. Med. Chem. Lett., 19, 6047-6052.
[Liu 2009a] Liu, Z.; Robida, J.M.; Chinnaswamy, S.; Yi, G.; Robotham, J.M.; Nelson, H.B.; Irsigler, A.; Kao, C.C.; Tang, H. Mutations in the hepatitis C virus polymerase that increase RNA binding can confer resistance to cyclosporine A (2009), Hepatology, 50, 25-33.
[Kumar 2009] Kumar, D.; Chaudhury, I.; Kar, P.; Das, R.H. Site-specific cleavage of HCV genomic RNA and its cloned core and NS5B genes by DNAzyme (2009), J. Gastroenterol. Hepatol., 24, 872-878.
[Kanamori 2010] Kanamori, H.; Yuhashi, K.; Ohnishi, S.; Koike, K.; Kodama, T. RNA dependent RNA polymerase of hepatitis C virus binds to its coding region RNA stem-loop structure, 5BSL3.2, and its negative strand (2010), J. Gen. Virol., 91, 1207-1212.
[Kim 2009] Kim, S.J.; Kim, J.H.; Sun, J.M.; Kim, M.G.; Oh, J.W. Suppression of hepatitis C virus replication by protein kinase C-related kinase 2 inhibitors that block phosphorylation of viral RNA polymerase (2009), J. Viral Hepat., 16, 697-704.
[Carta 2011] Carta, A.; Briguglio, I.; Piras, S.; Corona, P.; Boatto, G.; Nieddu, M.; Giunchedi, P.; Marongiu, M.E.; Giliberti, G.; Iuliano, F.; Blois, S.; Ibba, C.; Busonera, B.; La Colla, P. Quinoline tricyclic derivatives. Design, synthesis and evaluation of the antiviral activity of three new classes of RNA-dependent RNA polymerase inhibitors (2011), Bioorg. Med. Chem., 19, 7070-7084.
[Ryu 2010] Ryu, K.; Kim, K.H.; Yoo, S.Y.; Lee, E.Y.; Lim, K.H.; Min, M.K.; Kim, H.; Choi, S.I.; Seong, B.L. Production and characterization of active hepatitis C virus RNA-dependent RNA polymerase (2010), Protein Expr. Purif., 71, 147-152.
[Cakir 2015] Cakir, G.; Kuecuekguezel, I.; Guhamazumder, R.; Tatar, E.; Manvar, D.; Basu, A.; Patel, B.A.; Zia, J.; Talele, T.T.; Kaushik-Basu, N. Novel 4-thiazolidinones as non-nucleoside inhibitors of hepatitis C virus NS5B RNA-dependent RNA polymerase (2015), Arch. Pharm., 348, 10-22.
[Deredge 2016] Deredge, D.; Li, J.; Johnson, K.A.; Wintrode, P.L. Hydrogen/deuterium exchange kinetics demonstrate long range allosteric effects of thumb site 2 inhibitors of hepatitis C viral RNA-dependent RNA polymerase (2016), J. Biol. Chem., 291, 10078-10088.
[Villalba 2020] Villalba, B.; Li, J.; Johnson, K.A. Resistance to excision determines efficiency of hepatitis C virus RNA-dependent RNA polymerase inhibition by nucleotide analogs (2020), J. Biol. Chem., 295, 10112-10124 .
[Mittal 2020] Mittal, L.; Kumari, A.; Suri, C.; Bhattacharya, S.; Asthana, S. Insights into structural dynamics of allosteric binding sites in HCV RNA-dependent RNA polymerase (2020), J. Biomol. Struct. Dyn., 38, 1612-1625 .